Organism: Homo sapiens

Regulation collected from pathway and interaction resources:
1. PRKCD (Protein kinase C delta type) acts on [this gene product] [HPRD, PhosphoPoint; PMID 10628374]
2. TP53 (Cellular tumor antigen p53) activates [this gene product] [SPIKE; PMID 17409411]
3. TTN (Titin) acts on [this gene product] [PhosphoPoint, SPIKE; PMID 17145710]
4. Signalling regulators without a cited paper, each acts on [this gene product]: CHUK, MAP3K3 [PhosphoPoint]
5. Signalling regulators without a cited paper, each inhibits [this gene product]: ELK1, SRF [Wang]
6. Signalling regulators without a cited paper, each activates [this gene product]: MYOCD [Wang]
7. SRF (Serum response factor) induces transcription of [this gene product] [ARACNe-GTEx, ExTRI, HTRI, HTRIdb, NTNU.Curated, Pavlidis2021, SIGNOR, DoRothEA confidence D; PMID 12505862, 12530967, 14970199, 15269336, 15576380, 17303098, 18337547, 19269978, 19608972, 20016221, 20093628, 22461426, 24446247]
8. SMAD3 (SMAD family member 3) induces transcription of [this gene product] [ExTRI, GEREDB, NTNU.Curated, TFactS; PMID 12702545, 15306544, 16858008, 17303001, 19261809, 21990365, 24446247]
9. KLF4 (Krueppel-like factor 4) induces transcription of [this gene product] [ExTRI, NTNU.Curated; PMID 16858008, 18511453, 22241174, 23646205]
10. SMAD2 (SMAD family member 2) induces transcription of [this gene product] [ExTRI, GEREDB, KEGG, NTNU.Curated; PMID 15306544, 17303001, 21990365]
11. YBX1 (Y-box-binding protein 1) induces transcription of [this gene product] [ExTRI, NTNU.Curated; PMID 19261809, 24446247, 24832798]
12. YY1 (Transcriptional repressor protein YY1) induces transcription of [this gene product] [ExTRI, NTNU.Curated; PMID 21169469, 23705901]
13. BARX2 (Homeobox protein BarH-like 2) induces transcription of [this gene product] [NTNU.Curated; PMID 19269978]
14. EGR1 (Early growth response protein 1) represses transcription of [this gene product] [ExTRI, NTNU.Curated; PMID 19261809]
15. ELK1 (ETS domain-containing protein Elk-1) regulates transcription of [this gene product] [DoRothEA-reviews, RegNetwork, TRED, DoRothEA confidence A; PMID 19687146]
16. FOXP3 (Forkhead box protein P3) regulates transcription of [this gene product] [HTRIdb; PMID 20554955]
17. GATA4 (Transcription factor GATA-4) induces transcription of [this gene product] [Pavlidis2021; PMID 12530967]
18. HEY1 (Hairy/enhancer-of-split related with YRPW motif protein 1) represses transcription of [this gene product] [TRRUST, DoRothEA confidence D; PMID 18239137]
19. HEY2 (Hairy/enhancer-of-split related with YRPW motif protein 2) represses transcription of [this gene product] [ARACNe-GTEx, TRRUST, DoRothEA confidence A; PMID 18239137]
20. HMGXB4 (HMG domain-containing protein 4) represses transcription of [this gene product] [Pavlidis2021; PMID 20511232]
21. HOXB8 (Homeobox protein Hox-B8) represses transcription of [this gene product] [GEREDB, SIGNOR; PMID 15886193]
22. MYOCD (Myocardin) induces transcription of [this gene product] [Pavlidis2021; PMID 20093628]
23. MYOD1 (Myoblast determination protein 1) induces transcription of [this gene product] [NTNU.Curated; PMID 19269978]
24. NFE2L3 (Nuclear factor erythroid 2-related factor 3) induces transcription of [this gene product] [Pavlidis2021; PMID 20093628]
25. NOTCH1 (Neurogenic locus notch homolog protein 1) induces transcription of [this gene product] [GOA; PMID 20951801]
26. PPARG (Peroxisome proliferator-activated receptor gamma) represses transcription of [this gene product] [GOA; PMID 28467929]
27. SMAD7 (SMAD family member 7) induces transcription of [this gene product] [ExTRI, NTNU.Curated; PMID 17303001]
28. TGFB1 (Transforming growth factor beta-1 proprotein) induces transcription of [this gene product] [SIGNOR; PMID 11988769]
29. TP53 (Cellular tumor antigen p53) regulates transcription of [this gene product] [DoRothEA-reviews, HOCOMOCO, JASPAR, DoRothEA confidence A; PMID 18431400]
30. hsa-miR-21 targets the mRNA of [this gene product] [miRecords; PMID 17991735]
31. Binding partners, no direction known: CCT5 [HPRD, SPIKE; PMID 11580270, 16189514]; CFL1 [HINT, HPRD, SPIKE; PMID 11707283, 35271311, 16713569]; EGFR [NetPath, SPIKE; PMID 19531499]; MRTFB [ELM, LMPID; PMID 14565952]; MYL1 [HPRD, SPIKE; PMID 11707283, 16189514]; TSC1 [InnateDB, SPIKE; PMID 17355907]

Intercellular roles and location: ecm, extracellular, intracellular
SIGNOR pathways: myCAF signaling in PDAC
NetPath pathways: Epidermal growth factor receptor (EGFR)

Target: ACTA2
Identifier: P62736
Protein name: Actin, aortic smooth muscle